Tetraacyldisaccharide 4'-kinase (gene LPXK, UniProt Q6G0J6, HMDBP13725); also called Lipid A 4'-kinase

Organism: Bartonella quintana str. Toulouse
EC: 2.7.1.130
Specific function: Transfers the gamma-phosphate of ATP to the 4'-position of a tetraacyldisaccharide 1-phosphate intermediate (termed DS-1-P) to form tetraacyldisaccharide 1,4'-bis-phosphate (lipid IVA).
Domains: LpxK (PF02606)

Pathways
lipid IV(A) biosynthesis; Lipopolysaccharide biosynthesis (map00540)

Associated metabolites
Lipid IVA

Gene Ontology
Biological process: lipid A biosynthetic process
Molecular function: ATP binding; tetraacyldisaccharide 4'-kinase activity

References
PMID 15210978